Pathway figure: The proposed herboxidiene biosynthetic pathway and the sequenced biosynthetic gene cluster
Paper: Identification of the Herboxidiene Biosynthetic Gene Cluster in Streptomyces chromofuscus ATCC 49982. Lei Shao, et al. Appl Environ Microbiol. 2012 Mar;78(6):2034-2038. PMC3298124, F1

Caption: The proposed herboxidiene biosynthetic pathway and the sequenced biosynthetic gene cluster. (A) Proposed biosynthetic pathway of compound 1. (B) Organization of the herboxidiene biosynthetic gene cluster. ORFs involved in herboxidiene biosynthesis are shown as gray (regulatory and tailoring enzymes) and black (PKS) arrows.
